Candidate Homo sapiens genes, from OCR of the figure and alias matching: PLG, BACE1, BDNF, ELK1

Caption: Environmental enrichment (EE) causes upregulation and activation of tissue plasminogen activator which converts plasminogen into plasmin. The increase in plasmin facilitates the conversion of inactive proBDNF to active mature BDNF. EE also upregulates expression of tyrosine kinase b (TrkB) in conjunction with the increase in mature BDNF. Binding of mature BDNF to TrkB causes activation of the multiple pathways, mainly the phosphoinositide-3 kinase/protein kinase B (PI3k-Akt) and the mitogen-activated protein kinases/extracellular signal-regulated kinase (MAPK/ERK) pathways. Activation of the PI3k-Akt leads to multiple downstream effects. Phosphorylated-Akt (p-Akt) inactivates FOXO3a protein, leading to cell survival. Besides that, p-Akt also phosphorylates glycogen synthase kinase 3 beta (GSK-3β) at serine 9 (ser 9), inactivating it. This causes the inhibition of BACE1 expression, which reduces expression of amyloid beta plaques and decreases tau hyperphosphorylation. Furthermore, inhibition of the GSK-3β pathway also promotes neurogenesis and synaptic plasticity. p-Akt also causes activation of NF-κB protein complex and CREB protein, leading to increased neurogenesis and enhanced synaptic plasticity. BDNF binding also causes the activation of the MAPK/ERK/MSK pathway, which also regulates neurogenesis and synaptic plasticity via the phosphorylation and activation of the CREB pathway. This pathway could also potentially promote cell proliferation via regulation of ELK-1 and c-Myc genes
Paper: The Molecular Effects of Environmental Enrichment on Alzheimer’s Disease. Anthony Kin Yip Liew, et al. Mol Neurobiol. 2022;59(12):7095-7118. PMC9616781, F1
Pathway figure: Molecular Effects of Environmental Enrichment on Alzheimer’s Disease
